# ywmC

Organism: Bacillus subtilis 168
Source: DBTBS 4.1

Genes
Genes Synonyms Direction Genome position Function COG ID
ywmC
- 3775653..3776336 COG1240H

Operon evidence: Genome analysis
Reference: Presecan E, et al. (1997), Genbank Z81356

Promoters

No Data

Terminator

Terminator sequence Absolute position Position from stop codon Free energy [kcal/mol] Downstream of
AAAAAGAGGCTGGTGATGGTCAGCCTCTTTTTGTATGTAACA
     >>>>>>>>      <<<<<<<<
3775624..3775645
8..29
-14.0
ywmC
